Ortholog: putative membrane protein
KEGG ortholog K08981

## Functional classification
KEGG Orthology (KO) > Not Included in Pathway or Brite > Poorly characterized > General function prediction only

## Genes in model organisms
Bacillus subtilis subsp. subtilis 168: ydbT
Mycobacterium tuberculosis H37Rv: Rv1226c

## Cross-references
COG: COG3428
